Rubinstein-Taybi syndrome 1
Organism: Homo sapiens. WikiPathways WP5367.
Classified as: genetic disease; Rubinstein-Taybi syndrome; disease pathway

Rubinstein-Taybi syndrome is a rare disease caused by a pathogenic version of the CREBBP and/or EP300 genes.

Interactions (the order is not curated; it follows the arrows of the diagram):
1. CREBBP stimulates ALX1
2. CREBBP -> CLOCK (PMID 14645221)
3. CREBBP binds CREB1 {P}
4. CREBBP -> Acetylates histones (PMID 24616510)
5. CREBBP binds SMAD4
6. CREB1 {P} => Enhances transcriptional activity towards cAMP responsive genes
7. SMAD4 => [TGF-beta signaling pathway]
8. (FOXO1, PCNA, DDX21, IRF2, NCOA3, FBL, POLR1E, MAFG) -> (PCNA {A}, FOXO1 {A}, POLR1E {A}, NCOA3 {A}, MAFG {A}, IRF2 {A}, FBL {A}, DDX21 {A}) (catalysed by CREBBP; PMID 10490106, 11154691, 12738767, 12929931, 9707565, 24207024, 28790157, 30540930, 35675826)
9. DDX21 {A} -| DDX21 helicase activity (PMID 28790157)
10. FBL {A} -| Methylation of Gln-105 on H2A (PMID 30540930)
11. POLR1E {A} -| Association of RNA polymerase I with the rDNA promotor region (PMID 24207024)
12. PCNA {A} -> Removal of chromatin-bound PCNA and degradation during NER (PMID 24939902)

Genes and proteins (15): NPAS2, FOXO1, PCNA, DDX21, SMAD4, BMAL1, IRF2, CREBBP, NCOA3, FBL, CREB1, CLOCK, POLR1E, MAFG, ALX1

Linked pathways: TGF-beta signaling pathway
Diagram labels: LEGEND; Coactivator; Transcriptional coactivater; Conversion; Stimulation; Catalysis; Binding; Inhibition; Phosphorylated; Acetylated
References:
- . PMID 12929931
- Chen S et al. (2013) Repression of RNA polymerase I upon stress is caused by inhibition of RNA-dependent deacetylation of PAF53 by SIRT7. Mol Cell. PMID 24207024
- Curtis AM et al. (2004) Histone acetyltransferase-dependent chromatin remodeling and the vascular clock. J Biol Chem. PMID 14645221
- Chen H et al. (1999) Regulation of hormone-induced histone hyperacetylation and gene activation via acetylation of an acetylase. Cell. PMID 10490106
- Hung HL et al. (2001) Stimulation of NF-E2 DNA binding by CREB-binding protein (CBP)-mediated acetylation. J Biol Chem. PMID 11154691
- . PMID 28790157
- . PMID 30540930
- Masumi A et al. (2003) Interferon regulatory factor-2 regulates cell growth through its acetylation. J Biol Chem. PMID 12738767
- . PMID 9707565
- Cazzalini O et al. (2014) CBP and p300 acetylate PCNA to link its degradation with nucleotide excision repair synthesis. Nucleic Acids Res. PMID 24939902
- Das C et al. (2014) Binding of the histone chaperone ASF1 to the CBP bromodomain promotes histone acetylation. Proc Natl Acad Sci U S A. PMID 24616510
- . PMID 35675826